Pathway figure: Synthesis pathway of cardiolipin from lysophosphatidic acid and lysophosphatidylcholine
Paper: Tetra-linoleoyl cardiolipin depletion plays a major role in the pathogenesis of sarcopenia. Richard D. Semba, et al. Med Hypotheses. ;127:142-149. PMC6521864, Figure 3
Candidate Homo sapiens genes, from OCR of the figure and alias matching: ACY1, LCAT, PGP, PTPMT1

Caption: Synthesis pathway of cardiolipin from lysophosphatidic acid and lysophosphatidylcholine. Abbreviations: acylglycerol-3-phosphate acyltransferase (AGPAT), autotaxin (ATX), cardiolipin synthase (CLS1), cytidine diphosphate (CDP), CDP-diacylglycerol synthase (CDS), cytidine monophosphate (CMP), cytidine triphosphate (CTP), endothelial lipase (EL), glycerol-3-phosphate acyltransferase (GPAT), phosphatidylcholine-sterol acyltransferase (LCAT), phosphatidylglycerophosphate and protein-tyrosine phosphatase 1 (PTPMT1), phosphatidylglycerophosphate synthase (PGP synthase), phospholipase A2 (PLA2), pyrophosphate (PPi), tafazzin (TAZ).
